1,2-Dipalmitoylphosphatidylcholine
Homo sapiens, Comparative Toxicogenomics Database, MeSH D015060

1,2-Dipalmitoylphosphatidylcholine affects the folding of protein modified form:
- PRNP (PMID 20936829)

Interactions in context:
- 1,2-Dipalmitoylphosphatidylcholine inhibits the reaction [Asbestos, Crocidolite results in increased secretion of CXCL8 protein] (PMID 19041333)
- 1,2-Dipalmitoylphosphatidylcholine inhibits the reaction [Asbestos, Crocidolite results in increased secretion of IL6 protein] (PMID 19041333)
- Copper affects the reaction [1,2-Dipalmitoylphosphatidylcholine affects the folding of PRNP protein modified form] (PMID 20936829)

Effects on cell and tissue processes:
- [bufalin affects phosphatidylcholine metabolic process] which results in increased abundance of 1,2-Dipalmitoylphosphatidylcholine, in A549 Cells (PMID 36924737)
